Pathway figure: Regulation of the C-type lectin receptor signalling pathway by curdlan and MacroGard®
Paper: Studies Into β-Glucan Recognition in Fish Suggests a Key Role for the C-Type Lectin Pathway. Jules Petit, et al. Front Immunol. 2019;10:280. PMC6400144, F2
Candidate Danio rerio genes, from OCR of the figure and alias matching: cap1, il10, stat2, bcl3, il6, syk, th, relb, mdm2
Candidate Homo sapiens genes, from OCR of the figure and alias matching: CAP1, STAT2, BCL3, CYLD, IL6, IL3, SYK, TH, RELB, IL27, CCL2, MDM2
Candidate Mus musculus genes, from OCR of the figure and alias matching: Cap1, sy, tp, Stat2, Cyld, tm, Il6, Il3, Syk, Th, Relb, thf, pl, Lar, Il27, Ccl2, Mdm2, Tht

Caption: Regulation of the C-type lectin receptor signalling pathway by curdlan and MacroGard®. DEG datasets were manually mapped on the pathway-map dre04625. The original reference pathway is indicated by white boxes, the organism-specific pathway is indicated by green boxes, confirming the presence of these genes in the zebrafish genome. Genes regulated after stimulation of carp macrophages with curdlan are indicated by red boxes, with MacroGard® by blue boxes, and by both curdlan and MacroGard® by orange boxes. The symbol O represents chemical compounds, DNA or other molecules. Black solid lines represent known molecular interaction or relation (▸: activating, |: inhibiting), dotted lines represent indirect links or unknown reactions, where +p, –p, +u, and –u represent phosphorylation, dephosphorylation, ubiquitination, and deubiquitination, respectively. Lines interrupted by e refer to gene expression interactions specifically.
